(Gal)1 (GlcA)1 (GlcNAc)1
KEGG glycan G08509

## Properties
* Mass: 559.5
* Composition: (Gal)1 (GlcA)1 (GlcNAc)1

## Cross-references
* CCSD
* GlyTouCan: G37109UU
* JCGGDB: JCGG-STR014045
